Curated lipid reactions of one Homo sapiens enzyme (SwissLipids):

- 1,2-diacyl-sn-glycero-3-phospho-1D-myo-inositol => 1,2-diacyl-sn-glycero-3-phospho-1D-myo-inositol [RHEA:38692]

This is PITPNC1 (Cytoplasmic phosphatidylinositol transfer protein 1, Q9UKF7, 1), Homo sapiens.